4-oxahomoadamantan-5-one (cpd24787) in ModelSEED biochemistry

formula C10H14O2, charge 0, mass 166.0; SMILES O=C1OC2CC3CC(C2)CC1C3; InChIKey ZSCDRSWJZRRPGN-UHFFFAOYSA-N

MetaCyc CPD-745

Formed in:
- NADH + O2 + H+ + 2-adamantanone => H2O + NAD + 4-oxahomoadamantan-5-one (rxn20722, EC 1.14.13.-)
- O2 + FMNH2 + 2-adamantanone => H2O + FMN + 4-oxahomoadamantan-5-one (rxn44711)
Consumed in:
- NADH + O2 + H+ + 4-oxahomoadamantan-5-one => H2O + NAD + 1-hydroxy-4-oxahomoadamantan-5-one (rxn20723, EC 1.14.-.-)
- O2 + 2 H+ + 4-oxahomoadamantan-5-one + 2 Reduced-Putidaredoxins <=> H2O + 1-hydroxy-4-oxahomoadamantan-5-one + 2 Oxidized-Putidaredoxins (rxn45215)